Relations of Homo sapiens PRMT1 in HumanCyc, through Pathway Commons
Pathway Commons derived these pairs by rule from the database's reactions. Any PMIDs belong to those reactions, and may not test the pair.

PRMT1 catalyses a step that follows the step catalysed by ADPRH [PMID 9545638]; KDM3A [PMID 9545638, 16603237, 27337104]; KDM5C [PMID 9545638, 27337104]; KDM6B [PMID 9545638, 27337104]; MAT1A [PMID 9175157, 9545638]; MAT2A [PMID 9175157, 9545638]; MAT2B [PMID 9175157, 9545638]; PARK7 [PMID 9545638, 25416785].
PRMT1 catalyses a step that precedes the step catalysed by AHCY [PMID 9545638, 9586999, 11029009, 12590576, 15024124, 18657504 and 2 more]; AHCYL1 [PMID 9545638]; AHCYL2 [PMID 9545638]; KDM3A [PMID 9545638, 16603237, 27337104]; KDM5C [PMID 9545638, 27337104]; KDM6B [PMID 9545638, 27337104].
PRMT1 controls consumption of S-adenosyl-L-methionine zwitterion [PMID 9545638, 10848611, 11029009, 11387442, 11448779, 15866169 and 6 more].
PRMT1 controls production of S-adenosyl-L-homocysteine zwitterion [PMID 9545638, 10848611, 11029009, 11387442, 11448779, 15866169 and 6 more].